Relations of Homo sapiens EEF1A1P5 in Comparative Toxicogenomics Database, through Pathway Commons
This database curates links between chemicals and genes. Its gene-to-gene pairs are inferred by rule, often only because both genes are linked to the same chemical, so the cited papers may not show a direct effect.

EEF1A1P5 has its expression controlled by NAT10 [PMID 35877022].
EEF1A1P5 has its state changed by OGA.
EEF1A1P5 is affected by aristolochic acid A [PMID 33212167]; bisphenol A [PMID 29718440]; caffeine [PMID 35688186]; enzyme inhibitor [PMID 23301498]; ochratoxin A [PMID 26861962].